1-(propoxymethyl)maleimide
Homo sapiens, Comparative Toxicogenomics Database, MeSH C557741

1-(propoxymethyl)maleimide results in decreased activity of protein:
- WRN (PMID 21220316)

Effects on cell and tissue processes:
- [1-(propoxymethyl)maleimide results in decreased activity of WRN protein] which results in increased apoptotic process, in HeLa Cells (PMID 21220316)
- [1-(propoxymethyl)maleimide results in decreased activity of WRN protein] which results in decreased cell cycle, in HeLa Cells (PMID 21220316)
- [1-(propoxymethyl)maleimide co-treated with KU0058948] results in decreased cell population proliferation, in Bone and Bones, Cell Line, Tumor (PMID 21220316)
- [1-(propoxymethyl)maleimide co-treated with telomestatin] results in decreased cell population proliferation, in Bone and Bones, Cell Line, Tumor (PMID 21220316)
- [1-(propoxymethyl)maleimide co-treated with Topotecan] results in decreased cell population proliferation, in Bone and Bones, Cell Line, Tumor (PMID 21220316)
- [1-(propoxymethyl)maleimide results in decreased activity of WRN protein] which results in decreased cell population proliferation, in HeLa Cells (PMID 21220316)
- 1-(propoxymethyl)maleimide results in decreased cell population proliferation, in Bone and Bones, Cell Line, Tumor (PMID 21220316)
- 1-(propoxymethyl)maleimide results in decreased cell population proliferation, in Leukocytes, Cell Line, Tumor (PMID 21220316)
- 1-(propoxymethyl)maleimide results in decreased cell population proliferation, in Kidney, Cell Line, Tumor (PMID 21220316)
- 1-(propoxymethyl)maleimide results in decreased cell population proliferation, in Colon, Cell Line, Tumor (PMID 21220316)
- 1-(propoxymethyl)maleimide results in decreased cell population proliferation, in Ovary, Cell Line, Tumor (PMID 21220316)
- 1-(propoxymethyl)maleimide results in decreased cell population proliferation, in Mammary Glands, Human, Cell Line, Tumor (PMID 21220316)
- [1-(propoxymethyl)maleimide co-treated with Topotecan] results in decreased DNA catabolic process, in Bone and Bones, Cell Line, Tumor (PMID 21220316)
- [1-(propoxymethyl)maleimide results in decreased activity of WRN protein] which results in increased DNA catabolic process, in HeLa Cells (PMID 21220316)
